Reactions with no subsystem in an organism that the file does not name (part 2 of 2)
Subsystem of OptFlux repository model iCyp752, a genome-scale metabolic model of an organism that the file does not name. It holds 264 reactions and 155 genes.

105. Lysophospholipase L2 (2-acylglycerophosphotidate, n-C16:1) (rxn08821), EC 3.1.1.5
   H2O + 2-hexadec-9-enoyl-sn-glycerol 3-phosphate <=> H+ + Glycerol-3-phosphate + hexadecenoate  (cytosol)
   Genes: PCC8801_3417

106. Lysophospholipase L2 (2-acylglycerophosphotidate, n-C18:0) (rxn08822), EC 3.1.1.5
   H2O + 2-octadecanoyl-sn-glycerol 3-phosphate <=> H+ + Glycerol-3-phosphate + ocdca  (cytosol)
   Genes: PCC8801_3417

107. Lysophospholipase L2 (2-acylglycerophosphotidate, n-C18:1) (rxn08823), EC 3.1.1.5
   H2O + 2-octadec-11-enoyl-sn-glycerol 3-phosphate <=> H+ + Glycerol-3-phosphate + octadecenoate  (cytosol)
   Genes: PCC8801_3417

108. fatty-acid--CoA ligase (octadecenoate) (rxn09448), EC 6.2.1.3
   H+ + ATP + CoA + octadecenoate => PPi + AMP + Octadecenoyl-CoA  (cytosol)
   Genes: PCC8801_0332 or PCC8801_1839 or PCC8801_2136 or PCC8801_3024 or PCC8801_3027 or PCC8801_3029 or PCC8801_3031 or PCC8801_3683 or PCC8801_3685 or PCC8801_3686 or PCC8801_3687 or PCC8801_4037

109. Lysophospholipase L1 (2-acylglycerophosphoethanolamine, n-C18:1) (periplasm) (rxn08809), EC 3.1.1.5
   H2O + L-2-Lysophosphatidylethanolamine <=> H+ + octadecenoate + Glycerophosphoethanolamine  (cytosol)
   Genes: PCC8801_3417

110. Lysophospholipase L1 (2-acylglycerophosphoethanolamine, n-C12:0) (periplasm) (rxn08803), EC 3.1.1.5
   H2O + 1-Acyl-sn-glycero-3-phosphoethanolamine dodecanoyl <=> H+ + ddca + Glycerophosphoethanolamine  (cytosol)
   Genes: PCC8801_3417

111. Lysophospholipase L1 (2-acylglycerophosphoethanolamine, n-C14:0) (periplasm) (rxn08804), EC 3.1.1.5
   H2O + 1-Acyl-sn-glycero-3-phosphoethanolamine tetradecanoyl <=> H+ + Myristic acid + Glycerophosphoethanolamine  (cytosol)
   Genes: PCC8801_3417

112. Lysophospholipase L1 (2-acylglycerophosphoethanolamine, n-C14:1) (periplasm) (rxn08805), EC 3.1.1.5
   H2O + 1-Acyl-sn-glycero-3-phosphoethanolamine tetradec-7-enoyl <=> H+ + tetradecenoate + Glycerophosphoethanolamine  (cytosol)
   Genes: PCC8801_3417

113. Lysophospholipase L1 (2-acylglycerophosphoethanolamine, n-C16:0) (periplasm) (rxn08806), EC 3.1.1.5
   H2O + 1-Acyl-sn-glycero-3-phosphoethanolamine hexadecanoyl <=> H+ + Palmitate + Glycerophosphoethanolamine  (cytosol)
   Genes: PCC8801_3417

114. Lysophospholipase L1 (2-acylglycerophosphoglycerol, n-C16:0) (periplasm) (rxn08813), EC 3.1.1.5
   H2O + 1-Acyl-sn-glycero-3-phosphoglycerol hexadecanoyl <=> H+ + Palmitate + Glycerophosphoglycerol  (cytosol)
   Genes: PCC8801_3417

115. Lysophospholipase L2 (2-acylglycerophosphoethanolamine, n-C16:0) (rxn08841), EC 3.1.1.5
   H2O + 2-Acyl-sn-glycero-3-phosphoethanolamine (n-C16:0) <=> H+ + Palmitate + Glycerophosphoethanolamine  (cytosol)
   Genes: PCC8801_3417

116. Lysophospholipase L2 (2-acylglycerophosphoglycerol, n-C16:0) (rxn08848), EC 3.1.1.5
   H2O + 2-Acyl-sn-glycero-3-phosphoglycerol hexadecanoyl <=> H+ + Palmitate + Glycerophosphoglycerol  (cytosol)
   Genes: PCC8801_3417

117. Glycerophosphodiester phosphodiesterase (Glycerophosphoglycerol) (rxn08669), EC 3.1.4.46
   H2O + Glycerophosphoglycerol => Glycerol-3-phosphate + Glycerol  (cytosol)
   Genes: PCC8801_1072 or PCC8801_4199

118. Lysophospholipase L1 (2-acylglycerophosphoglycerol, n-C12:0) (periplasm) (rxn08810), EC 3.1.1.5
   H2O + 1-Acyl-sn-glycero-3-phosphoglycerol dodecanoyl <=> H+ + ddca + Glycerophosphoglycerol  (cytosol)
   Genes: PCC8801_3417

119. Lysophospholipase L2 (2-acylglycerophosphoethanolamine, n-C12:0) (rxn08838), EC 3.1.1.5
   H2O + 2-Acyl-sn-glycero-3-phosphoethanolamine dodecanoyl <=> H+ + ddca + Glycerophosphoethanolamine  (cytosol)
   Genes: PCC8801_3417

120. Lysophospholipase L1 (2-acylglycerophosphoethanolamine, n-C16:1) (periplasm) (rxn08807), EC 3.1.1.5
   H2O + 1-Acyl-sn-glycero-3-phosphoethanolamine hexadec-9-enoyl <=> H+ + hexadecenoate + Glycerophosphoethanolamine  (cytosol)
   Genes: PCC8801_3417

121. Lysophospholipase L2 (2-acylglycerophosphoethanolamine, n-C14:0) (rxn08839), EC 3.1.1.5
   H2O + 2-Acyl-sn-glycero-3-phosphoethanolamine tetradecanoyl <=> H+ + Myristic acid + Glycerophosphoethanolamine  (cytosol)
   Genes: PCC8801_3417

122. Lysophospholipase L2 (2-acylglycerophosphoethanolamine, n-C16:1) (rxn08842), EC 3.1.1.5
   H2O + 2-Acyl-sn-glycero-3-phosphoethanolamine hexadec-9-enoyl <=> H+ + hexadecenoate + Glycerophosphoethanolamine  (cytosol)
   Genes: PCC8801_3417

123. Lysophospholipase L2 (2-acylglycerophosphoethanolamine, n-C18:0) (rxn08843), EC 3.1.1.5
   H2O + 2-Acyl-sn-glycero-3-phosphoethanolamine (n-C18:0) <=> H+ + ocdca + Glycerophosphoethanolamine  (cytosol)
   Genes: PCC8801_3417

124. Lysophospholipase L2 (2-acylglycerophosphoethanolamine, n-C18:1) (rxn08844), EC 3.1.1.5
   H2O + 2-Acyl-sn-glycero-3-phosphoethanolamine octadec-11-enoyl <=> H+ + octadecenoate + Glycerophosphoethanolamine  (cytosol)
   Genes: PCC8801_3417

125. Lysophospholipase L1 (2-acylglycerophosphoglycerol, n-C18:1) (periplasm) (rxn08816), EC 3.1.1.5
   H2O + 1-Acyl-sn-glycero-3-phosphoglycerol octadec-11-enoyl <=> H+ + octadecenoate + Glycerophosphoglycerol  (cytosol)
   Genes: PCC8801_3417

126. Lysophospholipase L1 (2-acylglycerophosphoglycerol, n-C14:0) (periplasm) (rxn08811), EC 3.1.1.5
   H2O + 1-Acyl-sn-glycero-3-phosphoglycerol tetradecanoyl <=> H+ + Myristic acid + Glycerophosphoglycerol  (cytosol)
   Genes: PCC8801_3417

127. Lysophospholipase L1 (2-acylglycerophosphoglycerol, n-C14:1) (periplasm) (rxn08812), EC 3.1.1.5
   H2O + 1-Acyl-sn-glycero-3-phosphoglycerol tetradec-7-enoyl <=> H+ + tetradecenoate + Glycerophosphoglycerol  (cytosol)
   Genes: PCC8801_3417

128. Lysophospholipase L1 (2-acylglycerophosphoglycerol, n-C16:1) (periplasm) (rxn08814), EC 3.1.1.5
   H2O + 1-Acyl-sn-glycero-3-phosphoglycerol hexadec-9-enoyl <=> H+ + hexadecenoate + Glycerophosphoglycerol  (cytosol)
   Genes: PCC8801_3417

129. Lysophospholipase L1 (2-acylglycerophosphoglycerol, n-C18:0) (periplasm) (rxn08815), EC 3.1.1.5
   H2O + 1-Acyl-sn-glycero-3-phosphoglycerol octadecanoyl <=> H+ + ocdca + Glycerophosphoglycerol  (cytosol)
   Genes: PCC8801_3417

130. Lysophospholipase L2 (2-acylglycerophosphoglycerol, n-C18:0) (rxn08850), EC 3.1.1.5
   H2O + 2-Acyl-sn-glycero-3-phosphoglycerol octadecanoyl <=> H+ + ocdca + Glycerophosphoglycerol  (cytosol)
   Genes: PCC8801_3417

131. Lysophospholipase L2 (2-acylglycerophosphoglycerol, n-C12:0) (rxn08845), EC 3.1.1.5
   H2O + 2-Acyl-sn-glycero-3-phosphoglycerol dodecanoyl <=> H+ + ddca + Glycerophosphoglycerol  (cytosol)
   Genes: PCC8801_3417

132. Lysophospholipase L2 (2-acylglycerophosphoglycerol, n-C14:0) (rxn08846), EC 3.1.1.5
   H2O + 2-Acyl-sn-glycero-3-phosphoglycerol tetradecanoyl <=> H+ + Myristic acid + Glycerophosphoglycerol  (cytosol)
   Genes: PCC8801_3417

133. Lysophospholipase L2 (2-acylglycerophosphoglycerol, n-C16:1) (rxn08849), EC 3.1.1.5
   H2O + 2-Acyl-sn-glycero-3-phosphoglycerol hexadec-9-enoyl <=> H+ + hexadecenoate + Glycerophosphoglycerol  (cytosol)
   Genes: PCC8801_3417

134. Lysophospholipase L2 (2-acylglycerophosphoglycerol, n-C18:1) (rxn08851), EC 3.1.1.5
   H2O + 2-Acyl-sn-glycero-3-phosphoglycerol octadec-11-enoyl <=> H+ + octadecenoate + Glycerophosphoglycerol  (cytosol)
   Genes: PCC8801_3417

135. fatty-acid--CoA ligase (hexadecenoate), peroxisomal (rxn09450), EC 6.2.1.3
   H+ + ATP + CoA + hexadecenoate => PPi + AMP + Hexadecenoyl-CoA  (cytosol)
   Genes: PCC8801_0332 or PCC8801_1839 or PCC8801_2136 or PCC8801_3024 or PCC8801_3027 or PCC8801_3029 or PCC8801_3031 or PCC8801_3683 or PCC8801_3685 or PCC8801_3686 or PCC8801_3687 or PCC8801_4037

136. fatty-acid--CoA ligase (tetradecenoate), peroxisomal (rxn09451), EC 6.2.1.3
   H+ + ATP + CoA + tetradecenoate <=> PPi + AMP + Tetradecenoyl-CoA  (cytosol)
   Genes: PCC8801_0332 or PCC8801_1839 or PCC8801_2136 or PCC8801_3024 or PCC8801_3027 or PCC8801_3029 or PCC8801_3031 or PCC8801_3683 or PCC8801_3685 or PCC8801_3686 or PCC8801_3687 or PCC8801_4037

137. Octadecanoyl-ACP desaturase (n-C18:0ACP -> n-C18:1ACP) (DESAT181_ACP), EC 1.14.19.2
   H+ + NADPH + O2 + Stearoyl-[acyl-carrier protein] => 2 H2O + NADP + Octadecenoyl-ACP  (cytosol)
   Genes: PCC8801_0640

138. Octadecenoyl-ACP desaturase (n-C18:1ACP -> n-C18:2ACP) (DESAT182_ACP)
   H+ + NADPH + O2 + Octadecenoyl-ACP => 2 H2O + NADP + Octadecynoyl-ACP  (cytosol)
   Genes: PCC8801_2805

139. Octadecynoyl-ACP desaturase (n-C18:2ACP -> n-C18:3ACP) (DESAT183_ACP)
   H+ + NADPH + O2 + Octadecynoyl-ACP => 2 H2O + NADP + alpha-Linolenoyl-ACP  (cytosol)

140. ATP:D-fructose 6-phosphotransferase (rxn00547), EC 2.7.1.4
   ATP + D-Fructose => ADP + D-fructose-6-phosphate  (cytosol)
   Genes: PCC8801_0996

141. D-Mannose-6-phosphate ketol-isomerase (rxn00559), EC 5.3.1.8
   D-mannose-6-phosphate <=> D-fructose-6-phosphate  (cytosol)
   Genes: PCC8801_1496 or PCC8801_1114

142. D-Glucose-6-phosphate ketol-isomerase (rxn00558), EC 5.3.1.9
   D-glucose-6-phosphate <=> D-fructose-6-phosphate  (cytosol)
   Genes: PCC8801_0439

143. Glu-tRNA(Gln):L-glutamine amido-ligase(ADP-forming) (rxn06520), EC 6.3.5.7
   ATP + L-Glutamine + Glu-tRNA(Gln) => L-Glutamate + H+ + ADP + Phosphate + Gln-tRNA(Gln)  (cytosol)
   Genes: PCC8801_1161 and PCC8801_2152 and PCC8801_3501

144. Glycerone phosphate phosphohydrolase (alkaline optimum) (rxn00743), EC 3.1.3.1
   H2O + Glycerone-phosphate => H+ + Phosphate + Glycerone  (cytosol)
   Genes: PCC8801_1983

145. 3-Phospho-D-glyceroyl phosphate phosphohydrolase (rxn01103), EC 3.6.1.7
   H2O + 1,3-Bisphospho-D-glycerate => 2 H+ + Phosphate + 3-Phosphoglycerate  (cytosol)
   Genes: PCC8801_2947

146. ATP maintenance (ATPm), EC 3.6.1.15
   H2O + ATP => H+ + ADP + Phosphate  (cytosol)
   Genes: PCC8801_1366

147. erythro ethyl malate dehydrogenase (rxn00735b), EC 1.1.1.85
   NAD + 2-Ethyl-3-hydroxysuccinate <=> NADH + CO2 + 2-Oxovalerate  (cytosol)
   Genes: PCC8801_0340

148. rxn2ketob, EC 4.1.1.1
   H+ + 2-Oxovalerate => CO2 + Butanal  (cytosol)
   Genes: PCC8801_2156

149. N-Acetylmuramoyl-Ala amidohydrolase (rxn02875), EC 3.5.1.28
   H2O + N-Acetylmuramoyl-Ala => L-Alanine + N-Acetyl-D-muramoate  (cytosol)
   Genes: PCC8801_0589 or PCC8801_3678 or PCC8801_3067

150. g-glutamyltransferase (rxn09521), EC 2.3.2.2
   L-Alanine + GSH => Cys-Gly + 5-L-Glutamyl-L-alanine  (cytosol)
   Genes: PCC8801_0516

151. biotin synthase (ala-L producing) (rxn10089)
   Dethiobiotin + L-Cysteine <=> L-Alanine + 2 H+ + BIOT  (cytosol)
   Genes: PCC8801_0144 and (PCC8801_1063 or PCC8801_1783 or PCC8801_0418 or PCC8801_4043)

152. Dethiobiotin:sulfur sulfurtransferase (rxn00796), EC 2.8.1.6
   Dethiobiotin + 2 S <=> BIOT + H2S  (cytosol)
   Genes: PCC8801_0144

153. arsenate reductase (rxn08171), EC 1.20.4.1
   2 H+ + 2 GSH + Arsenate => H2O + Oxidized glutathione + Arsenite  (cytosol)
   Genes: PCC8801_2722

154. 4a-hydroxytetrahydrobiopterin dehydratase (rxn13714), EC 4.2.1.96
   NH3 + O2 + (6R)-6-(L-erythro-1,2-Dihydroxypropyl)-5,6,7,8-tetrahydro-4a-hydroypterin => 2 H2O + Dihydrobiopterin  (cytosol)
   Genes: PCC8801_0345

155. polyphosphate kinase (rxn00104), EC 2.7.4.1
   ATP + PPi => ADP + Triphosphate  (cytosol)
   Genes: PCC8801_1625

156. Triphosphate phosphohydrolase (rxn00106), EC 3.6.1.1
   H2O + Triphosphate => Phosphate + PPi  (cytosol)
   Genes: PCC8801_2042

157. O-Succinylbenzoyl-CoA 1,4-dihydroxy-2-naphthoate-lyase (rxn02898), EC 4.1.3.36
   Succinylbenzoyl-CoA => CoA + 1-4-Dihydroxy-2-naphthoate  (cytosol)
   Genes: PCC8801_0257

158. all-trans-nonaprenyl-diphosphate synthase [geranyl-diphosphate specific] (SDPSYN), EC 2.5.1.84
   Geranyldiphosphate + 7 Isopentenyldiphosphate => 7 PPi + Solanesyl diphosphate  (cytosol)
   Genes: PCC8801_0374

159. homogentisate solanyltransferase (HMST)
   H+ + Homogentisate + Solanesyl diphosphate <=> CO2 + PPi + 2-methyl-6-solanyl-1,4-benzoquinone  (cytosol)
   Genes: PCC8801_0012

160. dITP phosphohydrolase (rxn09011), EC 3.6.1.15
   H2O + dITP => H+ + Phosphate + dIDP  (cytosol)
   Genes: PCC8801_1366

161. dGTP phosphohydrolase (rxn09516), EC 3.6.1.15
   H2O + dGTP => H+ + Phosphate + dGDP  (cytosol)
   Genes: PCC8801_1366

162. guanylate kinase (GMP:dATP) (rxn09562), EC 2.7.4.8
   GMP + dATP => GDP + dADP  (cytosol)
   Genes: PCC8801_0195

163. glycogen synthase (ADPGlc) (rxn13643), EC 2.4.1.21
   5 ADPglucose => 5 H+ + 5 ADP + Amylose  (cytosol)
   Genes: PCC8801_1128 or PCC8801_0845

164. 1,4-alpha-glucan branching enzyme (rxn09399), EC 2.4.1.18
   Amylose => Glycogen  (cytosol)
   Genes: PCC8801_1394 or PCC8801_0452 or PCC8801_2353

165. Adenosine 3',5'-bisphosphate 3'(2')-phosphohydrolase (rxn00137), EC 3.1.3.7
   H2O + Adenosine 3-5-bisphosphate => H+ + Phosphate + AMP  (cytosol)
   Genes: PCC8801_2491

166. Sulfate adenyltransferase (rxn09240), EC 2.7.7.4
   H2O + ATP + GTP + Sulfate => Phosphate + PPi + GDP + APS  (cytosol)
   Genes: PCC8801_0556 and PCC8801_2232

167. (R)-2-Methylmalate hydro-lyase (CIMAHL), EC 4.2.1.35
   Citramalate <=> H2O + Citraconate  (cytosol)
   Genes: PCC8801_0217 and PCC8801_3761

168. 2-Acetolactate methylmutase (rxn02187), EC 1.1.1.86
   ALCTT <=> 2-Oxo-3-hydroxyisovalerate  (cytosol)
   Genes: PCC8801_0991

169. (S)-2-Aceto-2-hydroxybutanoate pyruvate-lyase (carboxylating) (rxn03194), EC 2.2.1.6
   2-Oxobutyrate + 2-Hydroxyethyl-ThPP => TPP + 2-Aceto-2-hydroxybutanoate  (cytosol)
   Genes: PCC8801_0902

170. N-Acetyl-D-mannosamine 6-phosphate Phosphatase (rxn01952), EC 3.1.3.-
   H2O + N-Acetylmannosamine 6-phosphate => H+ + Phosphate + N-Acetyl-D-mannosamine  (cytosol)
   Genes: PCC8801_2318 and PCC8801_1376

171. Methyltransferase (rxn11944), EC 2.1.1.-
   S-Adenosyl-L-methionine + Tetrahydropteroyltri-L-glutamate => H+ + S-Adenosyl-homocysteine + 5-Methyltetrahydropteroyltri-L-glutamate  (cytosol)
   Genes: PCC8801_2376 or PCC8801_2205 or PCC8801_2363 or PCC8801_2084 or PCC8801_2496

172. Hydrogenobyrinate a,c diamide synthase (rxn11544)
   H2O + 2 ATP + 2 L-Glutamine + Hydrogenobyrinate => 2 L-Glutamate + H+ + 2 ADP + PPi + Hydrogenobyrinate diamide  (cytosol)
   Genes: PCC8801_0431

173. Heme A synthase (rxn12825)
   H2O + hemeO => 4 H+ + hemeA  (cytosol)
   Genes: PCC8801_0256

174. Nucleoside triphosphate pyrophosphorylase (datp) (rxn09013), EC 3.6.1.-
   H2O + dATP => H+ + PPi + dAMP  (cytosol)
   Genes: PCC8801_0199

175. Nucleoside triphosphate pyrophosphorylase (dttp) (rxn09014), EC 3.6.1.-
   H2O + TTP => H+ + PPi + dTMP  (cytosol)
   Genes: PCC8801_0199

176. phosphoribosylaminoimidazole carboxylase (ATP-dependent) (rxn10053)
   H2O + ATP + CO2 + AIR => 2 H+ + ADP + Phosphate + 5'-Phosphoribosyl-4-carboxy-5-aminoimidazole  (cytosol)
   Genes: PCC8801_3164 and PCC8801_0574

177. thiazole phosphate synthesis (rxn09310)
   ATP + L-Cysteine + 1-deoxy-D-xylulose5-phosphate + L-Tyrosine => H2O + L-Alanine + H+ + CO2 + PPi + AMP + 4-Methyl-5--2-phosphoethyl-thiazole + 4-Hydroxy-benzylalcohol  (cytosol)
   Genes: PCC8801_4109

178. 4-amino-5-hydroxymethyl-2-methylpyrimidine synthetase (rxn09997)
   H2O + AIR => 2 H+ + Phosphate + 0.5 O2 + Glycolaldehyde + Toxopyrimidine  (cytosol)
   Genes: PCC8801_2662

179. NADH:ubiquinone oxidoreductase (rxn06108), EC 1.6.5.3
   NADH + H+ + Q => NAD + QH2  (cytosol)
   Genes: ((PCC8801_0569 and PCC8801_0568 and PCC8801_0567) and (PCC8801_2013)) or ((PCC8801_0569 and PCC8801_0568 and PCC8801_0567) and (PCC8801_3841))

180. tRNA-uridine uracilmutase (rxn06298), EC 5.4.99.12
   tRNA uridine => tRNA pseudouridine  (cytosol)
   Genes: PCC8801_0226

181. 2-Methylpropanoyl-CoA:oxygen 2,3-oxidoreductase (rxn01923), EC 1.3.99.2
   O2 + 2 Isobutyryl-CoA => 2 H2O + 2 Methacrylyl-CoA  (cytosol)
   Genes: PCC8801_0028

182. FACOAL170(ISO) (rxn05252), EC 6.2.1.3
   H+ + ATP + CoA + fa11 => PPi + AMP + fa11coa  (cytosol)
   Genes: PCC8801_0332 or PCC8801_1839 or PCC8801_2136 or PCC8801_3024 or PCC8801_3027 or PCC8801_3029 or PCC8801_3031 or PCC8801_3683 or PCC8801_3685 or PCC8801_3686 or PCC8801_3687 or PCC8801_4037

183. FACOAL170(anteiso) (rxn05251), EC 6.2.1.3
   H+ + ATP + CoA + fa12 => PPi + AMP + fa12coa  (cytosol)
   Genes: PCC8801_0332 or PCC8801_1839 or PCC8801_2136 or PCC8801_3024 or PCC8801_3027 or PCC8801_3029 or PCC8801_3031 or PCC8801_3683 or PCC8801_3685 or PCC8801_3686 or PCC8801_3687 or PCC8801_4037

184. FACOAL160(ISO) (rxn05250), EC 6.2.1.3
   H+ + ATP + CoA + fa6 => PPi + AMP + fa6coa  (cytosol)
   Genes: PCC8801_0332 or PCC8801_1839 or PCC8801_2136 or PCC8801_3024 or PCC8801_3027 or PCC8801_3029 or PCC8801_3031 or PCC8801_3683 or PCC8801_3685 or PCC8801_3686 or PCC8801_3687 or PCC8801_4037

185. FACOAL150(ISO) (rxn05249), EC 6.2.1.3
   H+ + ATP + CoA + fa3 => PPi + AMP + fa3coa  (cytosol)
   Genes: PCC8801_0332 or PCC8801_1839 or PCC8801_2136 or PCC8801_3024 or PCC8801_3027 or PCC8801_3029 or PCC8801_3031 or PCC8801_3683 or PCC8801_3685 or PCC8801_3686 or PCC8801_3687 or PCC8801_4037

186. FACOAL150(anteiso) (rxn05248), EC 6.2.1.3
   H+ + ATP + CoA + fa4 => PPi + AMP + fa4coa  (cytosol)
   Genes: PCC8801_0332 or PCC8801_1839 or PCC8801_2136 or PCC8801_3024 or PCC8801_3027 or PCC8801_3029 or PCC8801_3031 or PCC8801_3683 or PCC8801_3685 or PCC8801_3686 or PCC8801_3687 or PCC8801_4037

187. FACOAL140(ISO) (rxn05247), EC 6.2.1.3
   H+ + ATP + CoA + fa1 => PPi + AMP + fa1coa  (cytosol)
   Genes: PCC8801_0332 or PCC8801_1839 or PCC8801_2136 or PCC8801_3024 or PCC8801_3027 or PCC8801_3029 or PCC8801_3031 or PCC8801_3683 or PCC8801_3685 or PCC8801_3686 or PCC8801_3687 or PCC8801_4037

188. fatty-acid--CoA ligase (n-C26:0), peroxisomal (rxn09445), EC 6.2.1.3
   H+ + ATP + CoA + hexacosanoate => PPi + AMP + Hexacosanoyl-CoA  (cytosol)
   Genes: PCC8801_0332 or PCC8801_1839 or PCC8801_2136 or PCC8801_3024 or PCC8801_3027 or PCC8801_3029 or PCC8801_3031 or PCC8801_3683 or PCC8801_3685 or PCC8801_3686 or PCC8801_3687 or PCC8801_4037

189. fatty-acid--CoA ligase (n-C24:0), peroxisomal (rxn09446), EC 6.2.1.3
   H+ + ATP + CoA + tetracosanoate => PPi + AMP + Lignoceroyl-CoA  (cytosol)
   Genes: PCC8801_0332 or PCC8801_1839 or PCC8801_2136 or PCC8801_3024 or PCC8801_3027 or PCC8801_3029 or PCC8801_3031 or PCC8801_3683 or PCC8801_3685 or PCC8801_3686 or PCC8801_3687 or PCC8801_4037

190. fatty-acid--CoA ligase (octadecynoate) (rxn09447), EC 6.2.1.3
   H+ + ATP + CoA + octadecynoate => PPi + AMP + Octadecynoyl-CoA  (cytosol)
   Genes: PCC8801_0332 or PCC8801_1839 or PCC8801_2136 or PCC8801_3024 or PCC8801_3027 or PCC8801_3029 or PCC8801_3031 or PCC8801_3683 or PCC8801_3685 or PCC8801_3686 or PCC8801_3687 or PCC8801_4037

191. fatty-acid--CoA ligase (Iso-C16:1) (rxn10019), EC 6.2.1.3
   ATP + CoA + Fatty acid (Iso-C16:1) <=> PPi + AMP + Iso-C16:1 CoA  (cytosol)
   Genes: PCC8801_0332 or PCC8801_1839 or PCC8801_2136 or PCC8801_3024 or PCC8801_3027 or PCC8801_3029 or PCC8801_3031 or PCC8801_3683 or PCC8801_3685 or PCC8801_3686 or PCC8801_3687 or PCC8801_4037

192. fatty-acid--CoA ligase (anteiso-C17:1) (rxn10020), EC 6.2.1.3
   ATP + CoA + Fatty acid (Anteiso-C17:1) <=> PPi + AMP + Anteiso-C17:1 CoA  (cytosol)
   Genes: PCC8801_0332 or PCC8801_1839 or PCC8801_2136 or PCC8801_3024 or PCC8801_3027 or PCC8801_3029 or PCC8801_3031 or PCC8801_3683 or PCC8801_3685 or PCC8801_3686 or PCC8801_3687 or PCC8801_4037

193. fatty-acid--CoA ligase (Iso-C17:1) (rxn10021), EC 6.2.1.3
   ATP + CoA + Fatty acid (Iso-C17:1) <=> PPi + AMP + Iso-C17:1 CoA  (cytosol)
   Genes: PCC8801_0332 or PCC8801_1839 or PCC8801_2136 or PCC8801_3024 or PCC8801_3027 or PCC8801_3029 or PCC8801_3031 or PCC8801_3683 or PCC8801_3685 or PCC8801_3686 or PCC8801_3687 or PCC8801_4037

194. fatty-acid--CoA ligase (Iso-C14:0) (rxn10404), EC 6.2.1.3
   H+ + ATP + CoA + fa1 => PPi + AMP + Iso-C14:0 CoA  (cytosol)
   Genes: PCC8801_0332 or PCC8801_1839 or PCC8801_2136 or PCC8801_3024 or PCC8801_3027 or PCC8801_3029 or PCC8801_3031 or PCC8801_3683 or PCC8801_3685 or PCC8801_3686 or PCC8801_3687 or PCC8801_4037

195. fatty-acid--CoA ligase (anteiso-C15:0) (rxn10405), EC 6.2.1.3
   H+ + ATP + CoA + fa4 => PPi + AMP + Anteiso-C15:0 CoA  (cytosol)
   Genes: PCC8801_0332 or PCC8801_1839 or PCC8801_2136 or PCC8801_3024 or PCC8801_3027 or PCC8801_3029 or PCC8801_3031 or PCC8801_3683 or PCC8801_3685 or PCC8801_3686 or PCC8801_3687 or PCC8801_4037

196. fatty-acid--CoA ligase (Iso-C15:0) (rxn10406), EC 6.2.1.3
   H+ + ATP + CoA + fa3 => PPi + AMP + Iso-C15:0 CoA  (cytosol)
   Genes: PCC8801_0332 or PCC8801_1839 or PCC8801_2136 or PCC8801_3024 or PCC8801_3027 or PCC8801_3029 or PCC8801_3031 or PCC8801_3683 or PCC8801_3685 or PCC8801_3686 or PCC8801_3687 or PCC8801_4037

197. fatty-acid--CoA ligase (Iso-C16:0) (rxn10407), EC 6.2.1.3
   H+ + ATP + CoA + fa6 => PPi + AMP + Iso-C16:0 CoA  (cytosol)
   Genes: PCC8801_0332 or PCC8801_1839 or PCC8801_2136 or PCC8801_3024 or PCC8801_3027 or PCC8801_3029 or PCC8801_3031 or PCC8801_3683 or PCC8801_3685 or PCC8801_3686 or PCC8801_3687 or PCC8801_4037

198. fatty-acid--CoA ligase (anteiso-C17:0) (rxn10408), EC 6.2.1.3
   H+ + ATP + CoA + fa12 => PPi + AMP + Anteiso-C17:0 CoA  (cytosol)
   Genes: PCC8801_0332 or PCC8801_1839 or PCC8801_2136 or PCC8801_3024 or PCC8801_3027 or PCC8801_3029 or PCC8801_3031 or PCC8801_3683 or PCC8801_3685 or PCC8801_3686 or PCC8801_3687 or PCC8801_4037

199. fatty-acid--CoA ligase (Iso-C17:0) (rxn10409), EC 6.2.1.3
   H+ + ATP + CoA + fa11 => PPi + AMP + Iso-C17:0 CoA  (cytosol)
   Genes: PCC8801_0332 or PCC8801_1839 or PCC8801_2136 or PCC8801_3024 or PCC8801_3027 or PCC8801_3029 or PCC8801_3031 or PCC8801_3683 or PCC8801_3685 or PCC8801_3686 or PCC8801_3687 or PCC8801_4037

200. N-Acyl-L-aspartate amidohydrolase (rxn00390), EC 3.5.1.15
   H2O + N-Acyl-L-aspartate => L-Aspartate + Carboxylic acid  (cytosol)
   Genes: PCC8801_0363

201. Cyanophycin synthase (L-aspartate adding) (CphSAsp)
   L-Aspartate + ATP + L-arginine-L-aspartate monomer of cyanophycin => ADP + Phosphate + Cyanophycin monomer with aspartate  (cytosol)
   Genes: PCC8801_0960

202. Cyanophycin synthase (L-arginine adding) (CphSArg)
   ATP + L-Arginine + Cyanophycin monomer with aspartate => H+ + ADP + Phosphate + Cyanophycin dimer  (cytosol)
   Genes: PCC8801_0960

203. Cyanophycinase (CGPase)
   H2O + Cyanophycin dimer => 2 L-arginine-L-aspartate monomer of cyanophycin  (cytosol)
   Genes: PCC8801_0959

204. Cyanophycin monomer synthesis (MonoCphS)
   L-Aspartate + ATP + L-Arginine => ADP + Phosphate + L-arginine-L-aspartate monomer of cyanophycin  (cytosol)
   Genes: PCC8801_0960

205. murein D,D-carboxypeptidase (murein5px4p) (periplasm) (rxn08890), EC 3.4.16.4
   H2O + two disacharide linked murein units, pentapeptide crosslinked tetrapeptide (A2pm->D-ala) (middle of chain) <=> D-Alanine + two disacharide linked murein units, tetrapeptide corsslinked tetrapeptide (A2pm->D-ala) (middle of chain)  (cytosol)
   Genes: PCC8801_0403 or PCC8801_1807 or PCC8801_2828 or PCC8801_0871

206. murein D,D-carboxypeptidase (murein5px4px4p) (periplasm) (rxn08891), EC 3.4.16.4
   H2O + three disacharide linked murein units (pentapeptide crosslinked tetrapeptide (A2pm->D-ala) tetrapeptide corsslinked tetrapeptide (A2pm->D-ala)) (middle of chain) <=> D-Alanine + three disacharide linked murein units (tetrapeptide crosslinked tetrapeptide (A2pm->D-ala) & tetrapeptide corsslinked tetrapeptide (A2pm->D-ala)) (middle of chain)  (cytosol)
   Genes: PCC8801_0403 or PCC8801_1807 or PCC8801_2828 or PCC8801_0871

207. murein D,D-carboxypeptidase (murein5p3p) (periplasm) (rxn08894), EC 3.4.16.4
   D-Alanine + two linked disacharide tetrapeptide and tripeptide murein units (uncrosslinked, middle of chain) => H2O + two linked disacharide pentapeptide and tripeptide murein units (uncrosslinked, middle of chain)  (cytosol)
   Genes: PCC8801_0403 or PCC8801_1807 or PCC8801_2828 or PCC8801_0871

208. murein L,D-carboxypeptidase (murein5p5p) (periplasm) (rxn08928), EC 3.4.17.13
   Ala-Ala + two linked disacharide pentapeptide and tripeptide murein units (uncrosslinked, middle of chain) => H2O + two linked disacharide pentapeptide murein units (uncrosslinked, middle of chain)  (cytosol)
   Genes: PCC8801_0584 or PCC8801_4434

209. murein D,D-carboxypeptidase (murein5p5p) (periplasm) (rxn08892), EC 3.4.16.4
   H2O + two linked disacharide pentapeptide murein units (uncrosslinked, middle of chain) => D-Alanine + two linked disacharide pentapeptide and tetrapeptide murein units (uncrosslinked, middle of chain)  (cytosol)
   Genes: PCC8801_0403 or PCC8801_1807 or PCC8801_2828 or PCC8801_0871

210. murein L,D-carboxypeptidase (murein4p3p) (periplasm) (rxn08929), EC 3.4.17.13
   H2O + two linked disacharide tetrapeptide and tripeptide murein units (uncrosslinked, middle of chain) <=> D-Alanine + two linked disacharide tripeptide murein units (uncrosslinked, middle of chain)  (cytosol)
   Genes: PCC8801_0584 or PCC8801_4434

211. D-alanine:oxygen oxidoreductase (deaminating) (rxn04092), EC 1.4.3.19
   H2O + D-Alanine + O2 => NH3 + Pyruvate + H2O2  (cytosol)
   Genes: PCC8801_4109

212. pyruvate synthase (rxn05938), EC 1.2.7.1
   Pyruvate + CoA + 2 Oxidized ferredoxin => H+ + CO2 + Acetyl-CoA + 2 Reduced ferredoxin  (cytosol)
   Genes: PCC8801_3918

213. Acetyl-CoA:kanamycin-B N6'-acetyltransferase (rxn01379), EC 2.3.1.82
   Acetyl-CoA + Bekanamycin => H+ + CoA + N6'-Acetylkanamycin-B  (cytosol)
   Genes: PCC8801_0579

214. Acetyl-CoA:chloramphenicol O3-acetyltransferase (rxn02199), EC 2.3.1.28
   Acetyl-CoA + Chloramphenicol => CoA + Chloramphenicol 3-acetate  (cytosol)
   Genes: PCC8801_2049

215. ferredoxin-NADP reductase (rxn05937), EC 1.18.1.2
   H+ + NADP + 2 Reduced ferredoxin <=> NADPH + 2 Oxidized ferredoxin  (cytosol)
   Genes: (PCC8801_0537 and PCC8801_2543) or (PCC8801_2779 and PCC8801_2543) or (PCC8801_1205 and PCC8801_2543) or (PCC8801_1796 and PCC8801_2543) or (PCC8801_1059 and PCC8801_2543) or (PCC8801_1057 and PCC8801_2543)

216. Uptake Hydrogenase (UPHYDR), EC 1.12.7.2
   2 Oxidized ferredoxin + H2 => 2 H+ + 2 Reduced ferredoxin  (cytosol)
   Genes: PCC8801_3213 and PCC8801_3212

217. ferredoxin-sulfite reductase (rxn05902), EC 1.8.7.1
   7 H+ + Sulfite + 6 Reduced ferredoxin => 3 H2O + H2S + 6 Oxidized ferredoxin  (cytosol)
   Genes: PCC8801_1640

218. Oxygen Independent coproporphyrinogen-III oxidase (rxn13682)
   2 NADPH + 2 S-Adenosyl-L-methionine + 4 Oxidized ferredoxin + CoproporphyrinogenIII => 2 H+ + 2 CO2 + 2 NADP + 2 L-Methionine + 4 Reduced ferredoxin + ProtoporphyrinogenIX + 2 5'-Deoxyadenosine  (cytosol)
   Genes: PCC8801_0102 or PCC8801_2601

219. L-methionine:thioredoxin-disulfide S-oxidoreductase (rxn07437), EC 1.8.4.11
   H2O + L-Methionine + trdox <=> trdrd + L-Methionine (S)-S-oxide  (cytosol)
   Genes: PCC8801_2198

220. peptide-L-methionine:thioredoxin-disulfide S-oxidoreductase (rxn06595), EC 1.8.4.11
   H2O + trdox + Peptide-L-methionine <=> trdrd + Peptide-L-methionine (S)-S-oxide  (cytosol)
   Genes: PCC8801_2198

221. protoporphyrinogen oxidase (aerobic) (rxn09179), EC 1.3.3.4
   1.5 O2 + ProtoporphyrinogenIX => 3 H2O + Protoporphyrin  (cytosol)
   Genes: PCC8801_2918

222. Mehler reaction, ferredoxin dependent (Mehler_Fd)
   4 H+ + O2 + 4 Reduced ferredoxin => 2 H2O + 4 Oxidized ferredoxin  (cytosol)
   Genes: PCC8801_0805 and PCC8801_0666

223. murein D,D-carboxypeptidase (murein5p4p) (periplasm) (rxn08893), EC 3.4.16.4
   H2O + two linked disacharide pentapeptide and tetrapeptide murein units (uncrosslinked, middle of chain) => D-Alanine + two linked disacharide tetrapeptide murein units (uncrosslinked, middle of chain)  (cytosol)
   Genes: PCC8801_0403 or PCC8801_1807 or PCC8801_2828 or PCC8801_0871

224. murein L,D-carboxypeptidase (murein4p4p) (periplasm) (rxn08927), EC 3.4.17.13
   H2O + two linked disacharide tetrapeptide murein units (uncrosslinked, middle of chain) => D-Alanine + two linked disacharide tetrapeptide and tripeptide murein units (uncrosslinked, middle of chain)  (cytosol)
   Genes: PCC8801_0584 or PCC8801_4434

225. murein L,D-carboxypeptidase (murein5px4p) (periplasm) (rxn08926), EC 3.4.17.13
   H2O + two disacharide linked murein units, pentapeptide crosslinked tetrapeptide (A2pm->D-ala) (middle of chain) <=> Ala-Ala + two disacharide linked murein units, tripeptide crosslinked tetrapeptide (A2pm->D-ala) (middle of chain)  (cytosol)
   Genes: PCC8801_0584 or PCC8801_4434

226. murein L,D-carboxypeptidase (murein5px3p) (periplasm) (rxn08930), EC 3.4.17.13
   H2O + two disacharide linked murein units, pentapeptide corsslinked tripeptide (A2pm->A2pm) (middle of chain) <=> Ala-Ala + two disacharide linked murein units, tripeptide crosslinked tripeptide (A2pm->A2pm) (middle of chain)  (cytosol)
   Genes: PCC8801_0584 or PCC8801_4434

227. 7,8-Dihydrobiopterin:NADP+ oxidoreductase (rxn02132), EC 1.1.1.153
   NADP + 7,8-Dihydrobiopterin <=> H+ + NADPH + Sepiapterin  (cytosol)
   Genes: PCC8801_0911

228. sn-Glycero-3-phospho-1-inositol glycerophosphohydrolase (rxn00889), EC 3.1.4.46
   H2O + sn-glycero-3-Phospho-1-inositol => Glycerol-3-phosphate + L-Inositol  (cytosol)
   Genes: PCC8801_1072 or PCC8801_4199

229. Glycerophosphodiester phosphodiesterase (Glycerophosphoserine) (rxn08668), EC 3.1.4.46
   H2O + Glycerophosphoserine => Glycerol-3-phosphate + L-Serine  (cytosol)
   Genes: PCC8801_1072 or PCC8801_4199

230. 3-phytase (rxn09991), EC 3.1.3.8
   H2O + Phytate => H+ + Phosphate + Inositol 1,3,4,5,6-pentakisphosphate  (cytosol)
   Genes: PCC8801_1074

231. N-Acyl-L-amino-acid amidohydrolase (rxn05953), EC 3.5.1.14
   H2O + N-Acyl-L-amino acid => H+ + Carboxylic acid + L-Amino acid  (cytosol)
   Genes: PCC8801_1178

232. rxn11599, EC 3.5.2.6
   H2O + Penicillin G => H+ + Benzylpenicilloic acid  (cytosol)
   Genes: PCC8801_1608

233. Amylomaltase (maltohexaose) (rxn08129), EC 2.4.1.25
   Maltose + Maltohexaose <=> D-Glucose + Maltoheptaose  (cytosol)
   Genes: PCC8801_1690

234. Protein arginine iminohydrolase (rxn06193), EC 3.5.3.15
   H2O + L-Arginyl-protein <=> NH3 + Protein L-citrulline  (cytosol)
   Genes: PCC8801_2126

235. DNA-6-O-methylguanine:protein-L-cysteine S-methyltransferase (rxn06647), EC 2.1.1.63
   Protein L-cysteine + DNA containing 6-O-methylguanine => Protein S-methyl-L-cysteine + DNA containing guanine  (cytosol)
   Genes: PCC8801_2345

236. Gal-beta1->3GalNAc-beta1->4Gal-beta1->4Glc-beta1->1'Cer (rxn03462), EC 3.2.1.23
   H2O + GA1 => Galactose + GA2  (cytosol)
   Genes: PCC8801_2391

237. Galactosylglycerol galactohydrolase (rxn02581), EC 3.2.1.23
   H2O + Galactosylglycerol => Glycerol + Galactose  (cytosol)
   Genes: PCC8801_2391

238. Lactose 6-phosphate galactohydrolase (rxn01228), EC 3.2.1.23
   H2O + Lactose-6-phosphate => H+ + Phosphate + LACT  (cytosol)
   Genes: PCC8801_2391

239. Lactose galactohydrolase (rxn00816), EC 3.2.1.23
   H2O + LACT => D-Glucose + Galactose  (cytosol)
   Genes: PCC8801_2391

240. D-Galactosyl-N-acetyl-D-galactosaminyl-(N-acetylneuraminyl)-D- (rxn06751), EC 3.2.1.23
   H2O + GM1 => Galactose + GM2  (cytosol)
   Genes: PCC8801_2391

241. L-lysine:oxygen 6-oxidoreductase (deaminating) (rxn07429), EC 1.4.3.20
   H2O + O2 + L-Lysine => NH3 + H2O2 + 2-Aminoadipate 6-semialdehyde  (cytosol)
   Genes: PCC8801_2625

242. tRNA-guanine:queuine tRNA-ribosyltransferase (rxn06485), EC 2.4.2.29
   Base Q + tRNA guanine <=> H+ + Guanine + tRNA queuine  (cytosol)
   Genes: PCC8801_2795

243. 1-(1-Alkenyl)-sn-glycero-3-phosphocholine acylhydrolase (rxn03102), EC 3.1.1.5
   H2O + 1-Alkenylglycerophosphocholine => H+ + Glycerophosphocholine + Alkenate  (cytosol)
   Genes: PCC8801_3417

244. Lysophospholipase L1 (2-acylglycerophosphotidate, n-C14:1) (periplasm) (rxn08798), EC 3.1.1.5
   H2O + 1-tetradec-7-enoyl-sn-glycerol 3-phosphate => H+ + Glycerol-3-phosphate + tetradecenoate  (cytosol)
   Genes: PCC8801_3417

245. Lysophospholipase L2 (2-acylglycerophosphotidate, n-C14:1) (rxn08819), EC 3.1.1.5
   H2O + 2-tetradec-7-enoyl-sn-glycerol 3-phosphate => H+ + Glycerol-3-phosphate + tetradecenoate  (cytosol)
   Genes: PCC8801_3417

246. Lysophospholipase L2 (2-acylglycerophosphoethanolamine, n-C14:1) (rxn08840), EC 3.1.1.5
   H2O + 2-Acyl-sn-glycero-3-phosphoethanolamine tetradec-7-enoyl => H+ + tetradecenoate + Glycerophosphoethanolamine  (cytosol)
   Genes: PCC8801_3417

247. Lysophospholipase L2 (2-acylglycerophosphoglycerol, n-C14:1) (rxn08847), EC 3.1.1.5
   H2O + 2-Acyl-sn-glycero-3-phosphoglycerol tetradec-7-enoyl => H+ + tetradecenoate + Glycerophosphoglycerol  (cytosol)
   Genes: PCC8801_3417

248. N-ethylglycine:oxygen oxidoreductase (deaminating) (rxn04094), EC 1.4.3.19
   H2O + O2 + N-Ethylglycine => Glyoxalate + H2O2 + Ethylamine  (cytosol)
   Genes: PCC8801_4109

249. sarcosine:oxygen oxidoreductase (deaminating) (rxn04093), EC 1.4.3.19
   H2O + O2 + Sarcosine => Glyoxalate + H2O2 + Methanamine  (cytosol)
   Genes: PCC8801_4109

250. alpha-amylase (rxn09952), EC 3.2.1.1
   Starch <=> Dextrin  (cytosol)
   Genes: PCC8801_4158

251. Biotin synthase (rxn08180), EC 2.8.1.6
   Dethiobiotin + S-Adenosyl-L-methionine + S => H+ + BIOT + L-Methionine + 5'-Deoxyadenosine  (cytosol)
   Genes: PCC8801_0144

252. Plastoquinol:oxidized-plastocyanin oxidoreductase (rxn12059), EC 1.10.9.1
   2 Oxidized plastocyanin + Plastoquinol-9 <=> Plastoquinone A + 2 Reduced plastocyanin  (cytosol)

253. rxn11573
   Lycopene => beta-Carotene  (cytosol)

254. rxn2ketop, EC 4.1.1.1
   H+ + 2-Oxobutyrate => CO2 + Propanal  (cytosol)
   Genes: PCC8801_2156

255. Propanol dehydrogenase (rxn02527b), EC 1.1.1.2
   NADH + H+ + Propanal <=> NAD + Optal  (cytosol)
   Genes: PCC8801_3587

256. rxn02527p, EC 1.1.1.-
   NADH + H+ + Propanal <=> NAD + Optal  (cytosol)
   Genes: PCC8801_1449

257. rxn02528p, EC 1.1.1.-
   H+ + NADPH + Propanal <=> NADP + Optal  (cytosol)
   Genes: PCC8801_1449

258. 5-Methyltetrahyfrofolate:(acceptor) oxidoreductase (rxn00909), EC 1.5.1.20
   FADH2 + 5-10-Methylenetetrahydrofolate <=> FAD + 5-Methyltetrahydrofolate  (cytosol)
   Genes: PCC8801_2050

259. glycine-cleavage system (lipoamide) irreversible, mitochondrial (rxn09498), EC 2.1.2.10
   Tetrahydrofolate + S-aminomethyldihydrolipoamide => NH3 + 5-10-Methylenetetrahydrofolate + Dihydrolipoamide  (cytosol)
   Genes: PCC8801_1269 and PCC8801_3557 and PCC8801_3920 and (PCC8801_0063 or PCC8801_3824)

260. Dihydrolipoamide:NAD+ oxidoreductase (rxn01241), EC 1.8.1.4
   NAD + Dihydrolipoamide <=> NADH + H+ + Lipoamide  (cytosol)
   Genes: PCC8801_3920

261. glycine-cleavage complex (lipoamide), mitochondrial (rxn09499), EC 1.4.4.2
   H+ + Glycine + Lipoamide <=> CO2 + S-aminomethyldihydrolipoamide  (cytosol)
   Genes: PCC8801_3557

262. Dihydrolipoamide:FAD+ oxidoreductase (rxn01241b), EC 1.8.1.4
   FAD + Dihydrolipoamide <=> H+ + FADH2 + Lipoamide  (cytosol)
   Genes: PCC8801_3920

263. (S)-2-methylbutanoyl-CoA:acceptor 2,3-oxidoreductase (rxn02270), EC 1.3.99.2
   FADH2 + Tiglyl-CoA => FAD + 2-Methylbutyryl-CoA  (cytosol)
   Genes: PCC8801_0028

264. (S)-2-methylbutanoyl-CoA:oxygen 2,3-oxidoreductase (rxn02268), EC 1.3.99.2
   O2 + 2 2-Methylbutyryl-CoA => 2 H2O + 2 Tiglyl-CoA  (cytosol)
   Genes: PCC8801_0028